MetaCyc pathway: phosphatidylcholine biosynthesis II

5 reactions in ModelSEED biochemistry, ordered through shared intermediates.

1. rxn01380 | CTP:choline-phosphate cytidylyltransferase | CTP + H+ + Phosphocholine <=> PPi + CDPcholine | EC 2.7.7.15; dG'0 1.0 +/- 0.0 kcal/mol (openTECR)
2. rxn37255 | phosphocholine diacylglyceroltransferase | CDPcholine + 1,2-dipalmitoylglycerol <=> CMP + H+ + 1,2-dihexadecanoyl-sn-glycero-3-phosphocholine | EC 2.7.8.2
3. rxn01478 | S-Adenosyl-L-methionine:ethanolamine-phosphate N-methyltransferase | S-Adenosyl-L-methionine + Phosphoethanolamine <=> S-Adenosyl-homocysteine + H+ + N-Methylethanolamine phosphate | EC 2.1.1.103
4. rxn04681 | S-Adenosyl-L-methionine:methylethanolamine phosphate N-methyltransferase | S-Adenosyl-L-methionine + N-Methylethanolamine phosphate <=> S-Adenosyl-homocysteine + H+ + Phosphodimethylethanolamine | EC 2.1.1.103
5. rxn04682 | S-Adenosyl-L-methionine:phosphodimethylethanolamine N-methyltransferase | S-Adenosyl-homocysteine + H+ + Phosphocholine => S-Adenosyl-L-methionine + Phosphodimethylethanolamine | EC 2.1.1.103

Classes: Choline Biosynthesis; Phosphatidylcholine Biosynthesis; Amine and Polyamine Biosynthesis; Phospholipid Biosynthesis; Fatty Acid and Lipid Biosynthesis

Contained in: superpathway of choline biosynthesis; superpathway of phosphatidylcholine biosynthesis; superpathway of phospholipid biosynthesis II (plants)

Contains: diacylglycerol biosynthesis (PUFA enrichment in oilseed)